MNXR186472: reaction in the MetaNetX namespace

Reaction: Urolithin C + a reduced two electron carrier = Isourolithin A + Acceptor + H2O
Not balanced or not checked.

The same reaction in each source database:
- MetaCyc RXN-19216: urolithin C + a reduced two electron carrier => isourolithin A + H2O + an oxidized electron carrier
- ModelSEED rxn45739: Donor-H2 + 3,8,9-trihydroxy-urolithin = H2O + Acceptor + 3,9-dihydroxy-urolithin
